# CBY1
Organism: Homo sapiens
Identifier: Q9Y3M2
Protein name: Protein chibby homolog 1

Regulation collected from pathway and interaction resources:
1. AKT1 (RAC-alpha serine/threonine-protein kinase) activates CBY1 [PhosphoSite, Reactome, SIGNOR, iPTMnet; PMID 25909186, 18573912]
2. Signalling regulators without a cited paper, each acts on CBY1: AKT2 [PhosphoSite, Reactome, iPTMnet]
3. Signalling regulators without a cited paper, each activates CBY1: CHRNA7, PTH1R [KEGG]
4. AR (Androgen receptor) regulates transcription of CBY1 [HTRIdb; PMID 20610535]
5. Phosphorylation at Ser20 by AKT1 [PhosphoSite, Reactome, SIGNOR; PMID 18573912]; AKT2 [PhosphoSite, Reactome]
6. Binding partners, no direction known: AGTPBP1 [HPRD, SPIKE; PMID 16713569]; CIBAR1 [HINT, HuRI, IntAct; PMID 33961781, 25416956]; DZIP1L [HINT, HuRI, IntAct; PMID 33961781, 32296183]; RALBP1 [HuRI, IntAct; PMID 32296183]; YWHAE [HINT, IntAct; PMID 18573912, 35271311]; YWHAZ [HINT, IntAct; PMID 18573912, 19940019, 25909186, 33961781]

Intercellular roles and location: intracellular
SignaLink pathways: WNT